Automatic matches of the figure's words to Homo sapiens gene names (unchecked): CPT1A, HK2, MPC1, FASN, HMGCS2

Caption: Regulation of intestinal stem cells (ISCs) by glucose, fatty acid, and ketone body metabolism. (A) Regulation of the small intestine by key genes and metabolites involved in glucose metabolism. Paneth cells produce lactate through anaerobic glycolysis to fuel the ISCs and promote ISC self‐renewal. (B) Acetyl coenzyme A carboxylase (ACC) and fatty acid synthase (FASN) are essential enzymes in the pathway of fatty acid synthesis, responsible for producing long‐chain fats and their derivatives. Carnitine palmitoyl‐transferase1 alpha (CPT1A) is involved in the transport of fatty acids into mitochondria. A portion of the acetyl‐CoA produced from fatty acid oxidation is redirected to the liver, where it contributes to ketone body metabolism. In the presence of HMG‐CoA synthase 2 (HMGCS2), beta‐hydroxybutyrate (β‐OHB) is generated to promote ISC self‐renewal. HNF4, hepatocyte nuclear factor 4; PPAR, peroxisome proliferator‐activated receptor; PRDM16, PR/SET domain 16
Paper: Metabolic regulation of intestinal homeostasis: molecular and cellular mechanisms and diseases. Ruolan Zhang, et al. MedComm (2020). 2024 Nov;5(11). PMC11502721, F3
Pathway figure: Intestinal stem cells (ISCs) by glucose, fatty acid, and ketone body metabolism
